Olfr893 (MGI:MGI:3030727)
Organism: Mus musculus
Type: Gene Ontology causal activity model

Annotated activities:
- Or8c15 acts causally upstream of or within G protein-coupled receptor signaling pathway [sequence alignment: PMID 14611657]
- Or8c15 acts causally upstream of or within sensory perception of smell [sequence alignment: PMID 14611657]
- Or8c15 has olfactory receptor activity [sequence alignment: PMID 14611657]
Other statements:
- Or8c15 (located in membrane) [sequence alignment: PMID 14611657]